Pathway figure: Cancer-fighting mechanisms of BP
Paper: The Molecular Mechanisms of Plant-Derived Compounds Targeting Brain Cancer. Hueng-Chuen Fan, et al. Int J Mol Sci. 2018 Feb;19(2):395. PMC5855617, F1
Automatic matches of the figure's words to Homo sapiens gene names (unchecked): AXL, SOX2, EZH2

Caption: The cancer-fighting mechanisms of BP. The effects of BP in brain cancer therapy include impacts on cancer cell apoptosis, cell cycle arrest, senescence, and telomerase inactivation. The compound also exhibits a relatively high level of penetration through the blood-brain barrier (BBB). Taken together, these impacts and properties have been shown to be anti-proliferative, anti-drug resistance, anti-invasion, anti-migration, and anti-metastatic. Symbol key: Pathway; Inhibition; Final effect. Please see the content in .
